MNXR114746: stearoyl-CoA:methylmalonyl-CoA C-acyltransferase (mycolipanoate-forming)

Reaction: octadecanoyl-CoA + 3 methylmalonyl-CoA + 6 NADPH + Acyl-carrier protein = 3 CO2 + C27-Mycolipanoyl-[acp] + 6 NADP(+) + 4 CoA + 3 H2O
Not balanced or not checked.
Compounds:
- octadecanoyl-CoA (MNXM1104352; chebi:57394), C39H66N7O17P3S, charge -4, SMILES CCCCCCCCCCCCCCCCCC(=O)SCCNC(=O)CCNC(=O)[C@H](O)C(C)(C)COP(=O)([O-])OP(=O)([O-])OC[C@H]1O[C@@H](N2C=NC3=C2N=CN=C3N)[C@H](O)[C@@H]1OP(=O)([O-])[O-]
- methylmalonyl-CoA (MNXM1107905; chebi:59916), C25H35N7O19P3S, charge -5, SMILES CC(C(=O)[O-])C(=O)SCCNC(=O)CCNC(=O)[C@H](O)C(C)(C)COP(=O)([O-])OP(=O)([O-])OC[C@H]1O[C@@H](N2C=NC3=C2N=CN=C3N)[C@H](O)[C@@H]1OP(=O)([O-])[O-]
- NADPH (MNXM738702; chebi:57783), C21H26N7O17P3, charge -4, SMILES NC(=O)C1=CN([C@@H]2O[C@H](COP(=O)([O-])OP(=O)([O-])OC[C@H]3O[C@@H](N4C=NC5=C4N=CN=C5N)[C@H](OP(=O)([O-])[O-])[C@@H]3O)[C@@H](O)[C@H]2O)C=CC1
- Acyl-carrier protein (MNXM740694; keggC:C00229), H4S*, charge 0, SMILES [H]S[*]([H])([H])[H]
- CO2 (MNXM13; chebi:16526), CO2, charge 0, SMILES O=C=O
- C27-Mycolipanoyl-[acp] (MNXM167356; keggC:C21394), C27H53OS*, charge 0, SMILES [*]SC(=O)[C@@H](C)C[C@@H](C)C[C@@H](C)CCCCCCCCCCCCCCCCCC
- NADP(+) (MNXM5; chebi:58349), C21H25N7O17P3, charge -3, SMILES NC(=O)C1=CC=C[N+]([C@@H]2O[C@H](COP(=O)([O-])OP(=O)([O-])OC[C@H]3O[C@@H](N4C=NC5=C4N=CN=C5N)[C@H](OP(=O)([O-])[O-])[C@@H]3O)[C@@H](O)[C@H]2O)=C1
- CoA (MNXM727276; chebi:57287), C21H32N7O16P3S, charge -4, SMILES CC(C)(COP(=O)([O-])OP(=O)([O-])OC[C@H]1O[C@@H](N2C=NC3=C2N=CN=C3N)[C@H](O)[C@@H]1OP(=O)([O-])[O-])[C@@H](O)C(=O)NCCC(=O)NCCS
- H2O (WATER; mnx:WATER), H2O, charge 0, SMILES [H]O[H]
EC numbers: 2.3.1.252 (mycolipanoate synthase)

The same reaction in each source database:
- KEGG R11451 (stearoyl-CoA:methylmalonyl-CoA C-acyltransferase (mycolipanoate-forming)): Stearoyl-CoA + 3 Methylmalonyl-CoA + 6 NADPH + 6 H+ + Acyl-carrier protein <=> C27-Mycolipanoyl-[acp] + 4 CoA + 3 CO2 + 6 NADP+ + 3 H2O
